Regulon: SKO1 regulon (part 1 of 3)
Species: Candida albicans SC5314
Database: YEASTRACT+
Systematic name: C1_03770W_A
Product: Sko1p
Targets: 4110 genes: 88 with DNA binding evidence, 4087 with expression evidence, 65 with both
Sign: positive means that the factor raises the gene's expression

Chip-on-chip (direct evidence; PMID 23171549). Strain SC5314. Condition: Yeast growth. Genes bound (1):
BRG1

ChIP-seq (direct evidence; PMID 32639995). Strain BWP17. Condition: Control, YPD, 30.C. Genes bound (1):
C4_02380W_A

ChIP-seq (direct evidence; PMID 32639995). Strain BWP17. Condition: 125 ng/mL caspofungin for 30 min at 30.C. Genes bound (86):
ABP1, ADH1, AGP2, AHR1, ALS1, C1_00210C_A, C1_02040C_A, C1_02320C_A, C1_05150C_A, C1_07640C_A, C1_07980C_A, C1_11930W_A, C1_14160W_A, C2_08060W_A, C3_00210C_A, C3_00310C_A, EIS1, C3_05990C_A, C3_07550C_A, C4_01230C_A, C4_02430W_A, C4_02720C_A, C4_02930W_A, C4_03300C_A, C4_05250W_A,
C5_01110W_A, SRG1, C5_03440W_A, CSU52, C5_04850W_A, C5_05070W_A, C6_00290W_A, C7_00430W_A, C7_02260W_A, C7_02280W_A, C7_04210C_A, CR_00280C_A, CR_04270C_A, CR_05330W_A, CR_06140W_A, CSE4, DFG5, EFG1, ENA21, FAA4, GNA1, GPD2, GRP2, HGT19, ISU1,
LDG3, LIG4, MET10, MIT1, MNN21, NRG1, PAM16, PGA31, PGA56, PGA59, PGA62, PHR2, PIL1, PMT1, PTP2, RAD6, RHD3, RHR2, RTA2, RTS1, SAC7, SEC10, SKO1, SNR52, SOU1,
SSA2, STR2, TCC1, TLO1, UBI3, VPH1, YIM1, YPD1, C7_01770W_A, C2_00130W_A, CR_05420W_A

Microarray analysis - wt vs TF mutant (indirect evidence; PMID 18434592). Strain SC5314. Condition: Caspofungin. Genes negatively regulated (7):
TCB1, C5_00850C_A, C7_02600C_A, C7_02610C_A, CR_07480W_A, RGD3, XOG1

Microarray analysis - wt vs TF mutant (indirect evidence; PMID 18434592). Strain SC5314. Condition: Caspofungin. Genes positively regulated (1):
C5_03470C_A

RT-PCR - wt vs TF mutant (indirect evidence; PMID 18434592). Strain SC5314. Condition: Caspofungin. Genes positively regulated (4):
CRH11, MNN2, PGA13, SKN1

RT-PCR - wt vs TF mutant (indirect evidence; PMID 18434592). Strain SC5314. Condition: Caspofungin. Genes negatively regulated (1):
HGT6

RT-PCR - wt vs TF mutant (indirect evidence; PMID 18434592). Strain SC5314. Condition: Control. Genes negatively regulated (1):
HGT6

Microarray analysis - wt vs TF mutant (indirect evidence; PMID 20388546). Strain SC5314. Condition: Control 37oC. Genes negatively regulated (19):
AFG1, ALS2, BRG1, C3_04330C_A, C4_02620C_A, C5_01420W_A, C5_03030W_A, C6_02480W_A, C6_04060W_A, EBP1, ECE1, FRE7, GPD2, HWP1, LSC2, PIL1, RNR21, TIM9, TTR1

Microarray analysis - WT vs TF Deletion (indirect evidence; PMID 20388546). Strain CAF2. Condition: Yeast strains were grown in YEPD medium (1% yeast extract, 2% peptoneand 2% glucose) at 37 °C. pH was adjusted to 4.3 or 6.7. Genes negatively regulated (21):
AGP2, ARA1, ASR1, ASR2, ATF1, PMP5, C1_07990C_A, C1_11080W_A, C2_06890C_A, C2_07630C_A, C3_02900W_A, SRG1, C5_04940W_A, CR_09140C_A, CSP37, DDR48, FGR51, RBF1, RBT5, SOU1, WH11

Microarray analysis - wt vs TF mutant (indirect evidence; PMID 20388546). Strain SC5314. Condition: 5 mM H2O2. Genes negatively regulated (15):
AHP1, ALS2, C1_11270W_A, C1_11670W_A, CR_02500W_A, CSH1, DCK1, GCY1, GLN1, LSC2, MDH1-1, PIR1, RNR21, TAC1, YWP1

Microarray analysis - wt vs TF mutant (indirect evidence; PMID 20388546). Strain SC5314. Condition: 5 mM H2O2. Genes positively regulated (20):
SNU13, DEF1, ECE1, ILV3, PGA4, PHR1, PRE1, RAD51, RIB5, RPL10A, RPL21A, RPL30, RPL35, RPL82, RPS20, RPS21, RPS3, RPS5, RPS7A, YST1

Microarray analysis - wt vs TF mutant (indirect evidence; PMID 20388546). Strain SC5314. Condition: H2O2. Genes positively regulated (2):
HOG1, MKC1

Microarray analysis - WT vs TF Deletion (indirect evidence; PMID 20388546). Strain CAF2. Condition: Yeast strains were grown in YEPD medium (1% yeast extract, 2% peptoneand 2% glucose) at 37 °C. pH was adjusted to 4.3 or 6.7. Genes positively regulated (3):
HTS1, IHD1, RPN5

RT-PCR - wt vs TF mutant (indirect evidence; PMID 23773966). Strain SC5314. Condition: 1.0 M NaCl. Genes negatively regulated (6):
C1_03430W_A, C2_00740C_A, C4_02340W_A, CR_08670C_A, FOX2, TFS1

Microarray analysis - wt vs TF mutant (indirect evidence; PMID 23773966). Strain SC5314. Condition: 1.0 M NaCl. Genes positively regulated (1):
C1_07660W_A

RT-PCR - wt vs TF mutant (indirect evidence; PMID 23773966). Strain SC5314. Condition: 1.0 M NaCl. Genes positively regulated (11):
C6_02480W_A, CR_03710C_A, SLP3, DIM1, GPD2, HGT10, HGT19, RHR2, RPF1, SOF1, YTM1

RT-PCR - wt vs TF mutant (indirect evidence; PMID 23773966). Strain SC5314. Condition: Control. Genes negatively regulated (4):
DIM1, RPF1, SOF1, YTM1

Microarray analysis - WT vs TF Deletion (indirect evidence; PMID 18434592). Strain JMR109. Condition: Overnight cultures were diluted to an OD₆₀₀ of 0.200 in 100 ml fresh YPD + uridine, grown at 30 °C to an OD₆₀₀ of 1.0, split into two 50-ml cultures, treated with either 125 ng caspofungin or dH₂O, and incubated for 30 min. Transcription factor gene deletion. Genes negatively regulated (1580):
AAF1, AAT1, ABC1, ABD1, ABP1, ACC1, ACF2, ACS1, ACT1, ADAEC, ADE12, ADE17, ADH2, ADH5, ADK1, AFG1, VIP1, AGT1, AHP1, AHP2, AKR1, ALG6, ALG7, ALK6, ALK8,
ALS2, ALS4, ALS7, AMO1, AMS1, AOX1, AOX2, APC1, APG7, APL2, APL4, ARA1, ARC40, ARD, ARE2, ARF1, ARH2, ARO1, ARO10, ARO8, ARO80, ARP2, ARP8, ASG1, ASR1,
ASR2, ASR3, ATC1, ATF1, ATG1, ATG15, ATO6, ATO9, ATP17, AUT7, AYR2, BAT21, BBC1, BCY1, BDF1, BEM2, BFA1, BIG1, BLM3, BMT6, BNA4, BPH1, BRG1, BUB3, BUD6,
BUD7, BUL1, BZZ1, C1_00020C_A, C1_00030C_A, C1_00090W_A, C1_00420W_A, C1_00470C_A, C1_00570C_A, C1_00880W_A, GEM1, C1_00920W_A, C1_00970W_A, ORC6, C1_01040W_A, GAC1, C1_01190C_A, C1_01210W_A, C1_01220C_A, C1_01360C_A, C1_01400C_A, C1_01460W_A, C1_01490W_A, C1_01510W_A, C1_01540W_A,
C1_01710W_A, C1_01840C_A, C1_01950C_A, C1_02020W_A, C1_02040C_A, C1_02380C_A, C1_02390W_A, RSC2, C1_02780W_A, C1_02890C_A, C1_02970W_A, TCB3, C1_03120W_A, C1_03140W_A, C1_03150C_A, C1_03170C_A, C1_03270W_A, C1_03330C_A, C1_03360W_A, C1_03430W_A, SIP3, C1_03510C_A, C1_03750W_A, C1_03910C_A, C1_04160C_A,
C1_04220C_A, C1_04270C_A, C1_04430C_A, C1_04490W_A, C1_04580C_A, C1_04640W_A, C1_04700C_A, C1_04860W_A, C1_04910C_A, C1_05160C_A, C1_05200C_A, C1_05280W_A, C1_05390C_A, C1_05440C_A, C1_05540C_A, C1_05610W_A, C1_05670W_A, C1_05900W_A, C1_05930C_A, C1_06120C_A, C1_06390W_A, C1_06530C_A, C1_06560W_A, C1_06600W_A, NAA20,
C1_06660W_A, C1_06670W_A, C1_06840C_A, C1_06920C_A, C1_06970C_A, RTT102, C1_07100C_A, C1_07160C_A, C1_07220W_A, C1_07260C_A, C1_07340W_A, C1_07470C_A, C1_07590C_A, C1_07650W_A, C1_07660W_A, C1_07780W_A, ECO1, C1_07840W_A, C1_07850C_A, C1_07860W_A, C1_07980C_A, OSH2, C1_08240C_A, C1_08340C_A, C1_08390C_A,
C1_08470W_A, C1_08490W_A, C1_08530W_A, YPK1, C1_08610C_A, C1_08680C_A, C1_08710W_A, C1_08730W_A, C1_08760W_A, C1_08780W_A, C1_08800W_A, C1_09060C_A, C1_09070W_A, C1_09210C_A, C1_09240C_A, C1_09520C_A, C1_09610W_A, C1_09650W_A, RFA3, C1_09810W_A, CUB1, C1_09950C_A, C1_09980C_A, C1_10060C_A, C1_10090C_A,
C1_10120C_A, C1_10230C_A, C1_10240C_A, GPC1, C1_10560C_A, C1_10710C_A, C1_10730W_A, C1_10810W_A, C1_10820C_A, C1_10840C_A, C1_10850W_A, C1_11080W_A, C1_11090C_A, C1_11200W_A, C1_11290W_A, C1_11510C_A, C1_11570W_A, C1_11580W_A, C1_11670W_A, YSF3, C1_11690W_A, C1_11720W_A, C1_11790W_A, C1_11850W_A, C1_11890W_A,
C1_11920W_A, C1_11930W_A, C1_11950W_A, C1_12040W_A, C1_12060C_A, C1_12140W_A, C1_12250C_A, C1_12370W_A, C1_12400C_A, C1_12470W_A, MMS2, C1_12830C_A, C1_12860C_A, C1_12880C_A, C1_12900W_A, C1_12930C_A, C1_13180W_A, C1_13240W_A, C1_13250W_A, C1_13290W_A, CGA1, C1_13650C_A, C1_13770C_A, SMF13, APL1,
C1_14180W_A, C1_14190C_A, C1_14250C_A, C1_14350W_A, AEP3, C1_14430C_A, RPN11, C1_14470W_A, C1_14480W_A, C1_14520W_A, C1_14530W_A, C1_14550C_A, C1_14560C_A, C1_14630C_A, C2_00060C_A, C2_00190C_A, C2_00270C_A, C2_00280C_A, C2_00290W_A, C2_00360C_A, C2_00420W_A, C2_00490W_A, C2_00510W_A, C2_00540W_A, C2_00740C_A,
C2_00760C_A, C2_00770W_A, RSC4, C2_00890W_A, C2_01140C_A, VPS54, C2_01260W_A, C2_01460C_A, C2_01530C_A, C2_01540W_A, C2_01630W_A, C2_01650W_A, C2_01680C_A, C2_01870C_A, C2_01900C_A, C2_02020W_A, C2_02110C_A, C2_02260W_A, C2_02390W_A, C2_02420C_A, VAM6, C2_02500W_A, C2_02520W_A, C2_02530W_A, SDH8,
C2_02700C_A, C2_02750C_A, MUD2, C2_02920W_A, C2_02930C_A, BNA31, C2_03140C_A, C2_03170W_A, C2_03340W_A, C2_03500W_A, C2_03530W_A, C2_03550C_A, MNN42, C2_03760C_A, C2_03800C_A, C2_03900C_A, C2_03910C_A, C2_03970W_A, C2_04500W_A, C2_04830W_A, C2_04850C_A, C2_05060C_A, C2_05130W_A, OSH4, C2_05770W_A,
C2_05820W_A, C2_05860C_A, C2_06030W_A, C2_06160W_A, C2_06230W_A, C2_06350C_A, C2_06430C_A, C2_06490W_A, C2_06510W_A, CIS302, SKY2, C2_06890C_A, C2_06990W_A, HSH49, ZTA1, SNF12, C2_07110C_A, C2_07140W_A, C2_07220W_A, C2_07240C_A, C2_07270W_A, C2_07420W_A, C2_07430C_A, C2_07440C_A, C2_07510W_A,
NAM8, C2_07530C_A, C2_07610C_A, C2_07620W_A, C2_07630C_A, C2_07640W_A, C2_08100W_A, C2_08390W_A, C2_08740W_A, IRF1, C2_09180W_A, C2_09480W_A, C2_09560C_A, C2_09670C_A, C2_09710C_A, C2_09820W_A, C2_09870W_A, C2_09980W_A, C2_10020C_A, C2_10050W_A, C2_10060C_A, C2_10320C_A, C2_10330C_A, C2_10460C_A, MIG2,
C2_10670W_A, C2_10680W_A, ORC2, C2_10860C_A, C3_00030C_A, C3_00100W_A, C3_00130C_A, C3_00150W_A, C3_00210C_A, C3_00230C_A, C3_00270C_A, C3_00310C_A, C3_00390W_A, C3_00400C_A, C3_00500C_A, C3_00520W_A, C3_00590W_A, EIS1, C3_00890C_A, C3_00940W_A, C3_01130C_A, C3_01180C_A, C3_01210C_A, C3_01230C_A, C3_01280W_A,
C3_01540W_A, C3_01590W_A, C3_01640C_A, C3_01720C_A, SCM3, PAL1, C3_01940C_A, C3_01970C_A, C3_02080W_A, C3_02120W_A, C3_02140C_A, C3_02260C_A, STH1, C3_02570W_A, C3_02660W_A, C3_02750W_A, C3_02770C_A, C3_02790W_A, C3_02890C_A, C3_02900W_A, C3_02920W_A, C3_02990C_A, C3_03000W_A, C3_03130C_A, C3_03270W_A,
C3_03330C_A, C3_03370C_A, C3_03410C_A, C3_03430C_A, C3_03510C_A, C3_03670W_A, C3_03830W_A, C3_03860W_A, C3_03930W_A, C3_04040W_A, C3_04130W_A, C3_04330C_A, C3_04360W_A, C3_04410C_A, C3_04420W_A, C3_04440C_A, C3_04720C_A, C3_04750W_A, C3_04780C_A, C3_04790W_A, C3_04800C_A, C3_04920C_A, C3_04970C_A, C3_05010C_A, C3_05020W_A,
C3_05080W_A, C3_05090C_A, C3_05360C_A, C3_05400C_A, C3_05450C_A, C3_05510W_A, C3_05660C_A, C3_05850W_A, C3_05990C_A, C3_06110C_A, C3_06140W_A, C3_06270C_A, C3_06290W_A, C3_06350W_A, C3_06440W_A, C3_06520C_A, C3_06560W_A, C3_06630W_A, C3_06660C_A, C3_06670C_A, C3_06680C_A, C3_06690C_A, C3_06700C_A, C3_06710W_A, C3_06810W_A,
TAF12, C3_06860C_A, C3_06920W_A, C3_07030C_A, C3_07100C_A, C3_07240W_A, C3_07380W_A, C3_07430W_A, C3_07450C_A, PRP19, C3_07490W_A, C3_07630C_A, HIR3, C3_07740W_A, C3_07820W_A, C3_07840C_A, C3_07910W_A, C3_07920W_A, VMA6, C4_00030C_A, C4_00070C_A, C4_00080C_A, C4_00100C_A, C4_00210W_A, C4_00260W_A,
C4_00320C_A, C4_00390W_A, C4_00460C_A, MMM1, C4_00580W_A, C4_00590C_A, C4_00700C_A, C4_00730C_A, C4_00840W_A, C4_00920C_A, C4_00950C_A, C4_01020C_A, C4_01220C_A, C4_01230C_A, C4_01240C_A, C4_01300W_A, C4_01710C_A, C4_01720C_A, C4_01760W_A, ATG11, C4_01830C_A, C4_01860C_A, C4_01910W_A, C4_02040W_A, C4_02110W_A,
C4_02330C_A, C4_02340W_A, C4_02400C_A, C4_02520C_A, C4_02570C_A, C4_02620C_A, C4_02690W_A, C4_02860W_A, MGM1, C4_03130W_A, C4_03160C_A, C4_03190W_A, C4_03200C_A, C4_03290W_A, AIF1, C4_03370C_A, C4_03500C_A, C4_03560W_A, C4_03600C_A, C4_03680C_A, C4_03710C_A, C4_03810W_A, C4_03990C_A, C4_04040W_A, C4_04090C_A,
C4_04160W_A, C4_04270W_A, C4_04360W_A, C4_04600C_A, C4_04620C_A, C4_04670C_A, C4_04750W_A, C4_04870C_A, C4_05340W_A, C4_05390W_A, C4_05440C_A, C4_05590W_A, SEG1, C4_05810W_A, C4_05970W_A, REV1, C4_06150C_A, C4_06240W_A, C4_06620C_A, C4_06640C_A, C4_06650W_A, C4_06660W_A, C4_06710W_A, C4_06740C_A, C4_06810C_A,
C4_06950W_A, C4_07000W_A, C4_07210W_A, C4_07220C_A, C4_07260W_A, C5_00060C_A, C5_00080C_A, C5_00100C_A, C5_00140C_A, C5_00170W_A, C5_00330C_A, EIP1, C5_00390C_A, C5_00750C_A, C5_00800C_A, C5_01230C_A, C5_01290C_A, C5_01490C_A, INP54, C5_01960C_A, C5_02020C_A, C5_02040W_A, DOP1, C5_02110W_A, C5_02200W_A,
C5_02220C_A, PRE4, SRG1, C5_02390C_A, C5_02450W_A, C5_02510C_A, C5_02520W_A, C5_02560C_A, C5_02640W_A, C5_02690W_A, C5_02810W_A, C5_02830W_A, C5_03030W_A, C5_03140C_A, C5_03510C_A, C5_03870C_A, C5_03940C_A, C5_03980W_A, C5_04050W_A, CWC25, C5_04170W_A, C5_04260W_A, C5_04360C_A, C5_04470C_A, SPT4,
C5_04640C_A, C5_04710W_A, C5_04720C_A, C5_04790C_A, C5_04870W_A, C5_04920C_A, C5_05000C_A, C5_05040W_A, C5_05060C_A, C5_05070W_A, C5_05200C_A, C5_05360C_A, C5_05440C_A, C5_05460C_A, C5_05510C_A, C6_00180C_A, C6_00190W_A, C6_00210W_A, C6_00240C_A, C6_00250W_A, C6_00290W_A, C6_00310W_A, OCT1, C6_00360C_A, C6_00390W_A,
C6_00430C_A, C6_00500C_A, C6_00710W_A, C6_00730W_A, C6_00770C_A, C6_00900C_A, AIP5, C6_00930C_A, C6_00980C_A, C6_01090C_A, C6_01200W_A, C6_01330C_A, C6_01470W_A, GBU1, C6_01750C_A, C6_01810W_A, C6_01950C_A, C6_02020C_A, C6_02030C_A, C6_02160W_A, C6_02420W_A, C6_02450W_A, C6_02560W_A, C6_02580W_A, VPS9,
C6_02790C_A, C6_02930W_A, C6_03050C_A, C6_03150C_A, C6_03260W_A, C6_03290W_A, C6_03300C_A, C6_03310W_A, C6_03320W_A, C6_03370W_A, C6_03430C_A, C6_03520C_A, CCZ1, C6_03780C_A, C6_03820C_A, C6_03990C_A, C6_04050W_A, C6_04120C_A, C6_04280W_A, C6_04300W_A, C6_04410C_A, C6_04470C_A, C6_04480C_A, C6_04510C_A, C6_04550C_A,
C6_04650W_A, C7_00010C_A, C7_00120W_A, C7_00130W_A, C7_00140C_A, C7_00260C_A, C7_00300W_A, C7_00340C_A, C7_00380W_A, CTR9, C7_00590W_A, C7_00610C_A, INP52, C7_00850W_A, GDA100, C7_00910C_A, C7_00920C_A, MSC3, C7_01100C_A, C7_01230C_A, C7_01280C_A, C7_01480W_A, C7_01650W_A, C7_01670W_A, MCP1,
NSL1, C7_01910C_A, C7_01930C_A, C7_01940C_A, C7_02000C_A, C7_02110W_A, C7_02170C_A, C7_02250W_A, C7_02420C_A, C7_02430C_A, C7_02450W_A, C7_02530C_A, C7_02560W_A, C7_02780W_A, C7_02850W_A, C7_03140W_A, C7_03200C_A, C7_03230C_A, C7_03240W_A, C7_03260C_A, C7_03370C_A, C7_03550C_A, C7_03660C_A, C7_03780C_A, SSQ1,
C7_04160W_A, C7_04170W_A, C7_04210C_A, C7_04240C_A, C7_04260W_A, C7_04280C_A, SYF2, C7_04310C_A, C7_04320W_A, C7_04340C_A, CAF16, CAN3, CAP4, CAR2, CAS1, CBF1, CCP1, CCR4, CCS1, CCT8, CDA2, CDC11, CDC12, CDC19, CDC34,
CDC45, CDC55, CDC73, CDR11, CDR4, CEK2, CET1, CFL11, CGR1, CHA1, CHC1, CHK1, CHS5, CHT1, CHT4, CIRT4B, CLC1, CLN3, CMK1, CNH1, COG4, COQ4, COX15, CPH1, CPH2,
CPY1, CRG1, CRH12, CRK1, CRN1, CRP1, CRZ1, CRZ2, CR_00010C_A, CR_00060C_A, CR_00090C_A, CR_00110W_A, CR_00220W_A, CR_00270C_A, CR_00280C_A, CR_00310C_A, CR_00350W_A, CR_00370W_A, CR_00530W_A, CR_00600C_A, CR_00650W_A, CR_00660W_A, CR_00750C_A, CR_00990W_A, CR_01080W_A,
CR_01170W_A, CR_01350C_A, GPI15, CR_01770C_A, CR_01810C_A, CR_02060W_A, CR_02120C_A, CR_02260C_A, CR_02300C_A, CR_02340W_A, CR_02410W_A, CR_02620C_A, CR_02670C_A, CR_02770C_A, CR_02880W_A, CR_02930W_A, CR_02960W_A, CR_02970C_A, CR_03120W_A, CR_03180W_A, CR_03220C_A, CR_03230W_A, CR_03260W_A, CR_03310C_A, CR_03320C_A,
CR_03330W_A, CR_03340C_A, CR_03410W_A, CR_03440W_A, CR_03520C_A, CR_03590C_A, CR_03730C_A, CR_03860C_A, TAF12L, SEC63, CR_04150W_A, ARP5, CR_04350C_A, CR_04450C_A, CR_04460C_A, CR_04490C_A, CR_04650W_A, CR_04830C_A, CIS305, CR_05030W_A, CIS304, CR_05310W_A, CR_05440W_A, CR_05460W_A, CR_05500C_A,
CR_05560W_A, CR_05710C_A, MDM36, CR_05750W_A, CR_05760C_A, CR_05770W_A, CR_05900W_A, CR_05970C_A, CR_06090W_A, CR_06100C_A, CR_06290C_A, CR_06380C_A, CR_06430W_A, HRD1, ICE2, CR_06650C_A, CR_06770C_A, CR_06820W_A, CR_06870C_A, CR_07140C_A, CR_07170W_A, CR_07190W_A, CR_07340C_A, CR_07350W_A, CR_07500W_A,
CR_07540C_A, CR_07780W_A, CR_07830C_A, CR_07850W_A, CR_07910C_A, CR_08040W_A, CR_08050C_A, CR_08170C_A, CR_08270W_A, CR_08290W_A, CR_08300C_A, CR_08350W_A, CR_08430W_A, CR_08650C_A, CR_08670C_A, CR_08710W_A, CR_08920W_A, SLP3, CR_09010C_A, CR_09140C_A, CR_09230C_A, UBC7, CR_09350C_A, CR_09530C_A, CR_09610C_A,
CR_09620C_A, CR_10060W_A, CR_10140W_A, CR_10190C_A, CR_10230W_A, CR_10500C_A, CR_10610C_A, CSC25, CSH1, CSK1, CSP2, CSP37, CST5, CTA1, CTA2, CTA24, CTA3, CTA4, CTA9, CTM1, CTN3, CTR2, CUE5, CWH41, CYM1,
CYR1, CZF1, DAD3, DAK2, DAL4, DAL7, DAO1, DAP1, DCK1, DCP2, DCR1, DDI1, DDR48, DES1, DFG16, DFG5, DHH1, DIT1, DIT2, DLD1, DLD2, DNA2, DOA1, DOA4, DOG1,
DOS2, DOT5, DSL1, DTD2, DUG3, DUR1,2, DYN1, EAF6, EBP1, EBP7, ECI1, ECM17, ECM18, ECM21, ECM29, ECM331, ECM4, ECM7, EHT1, END3, ENT3, EPL1, ERG1, ERG251, ERG7,
ERG8, ERO1, ESA1, EST3, ETR1, EXG2, EXM2, EXO84, FAA2-1, FAA21, FAB1, FAS2, FAT1, FBP1, FCR1, FDH1, FDH3, FET34, FGR12, FGR14, FGR17, FGR23, FGR24, FGR32, FGR51,
FGR6-10, FGR6-4, FMT1, FOX2, FPG1, FRP2, FUM11, FUM12, FUS1, GAD1, GAL1, GAL10, GAL4, GAP1, GAP6, GAT1, GBP2, GCA2, GCF1, GCN1, GCN5, GCR3, GCV1, GCV2, GCY1,
GDB1, GDH2, GDI1, GGA2, GIG1, GIT3, GLC3, GLK1, GLK4, GLN1, GLO2, GLO3, GLT1, GLX3, GLY1, GNP1, GOA1, GOR1, GPD2, GPH1, GPI1, GPM2, GPX1, GPX3, GRE2,
GRP2, GRR1, GST1, GSY1, GTR1, GTT11, GTT13, GUT2, GYP1, GYP5, GYP7, GYP8, GZF3, HAK1, HAP42, HAP43, HAT1, HAT2, HEM13, HEM14, HEM15, HEM4, HEX1, HGT1, HGT12,
HGT13, HGT2, HGT6, HGT8, HHF1, HHF22, HHT1, HHT2, HHT21, HIR1, HLJ1, HMS1, HOL4, HOS3, HPA2, HRK1, HRQ2, HRT2, HSL1, HSP104, HSP12, HSP21, HSP70, HSP78, HSP90,
HST2, HST6, HTA3, HWP1, HXK1, HXK2, HYU1, ICL1, IFE1, IFE2, IFF9, IFG3, IFM3, IFU5, ILV5, IML2, IMP1, IMP2, INO2, INP51, IRE1, IRR1, ISA2, ISC1, ISN1,
IST2, KGD1, KGD2, KIN2, KIS1, KNS1, KRE5, KSP1, LAB5, LAP3, LEU1, LHS1, LIG4, LIP2, LIP4, LIP5, LIP6, LPD1, LPG20, LPI9, LPT1, LRO1, LTE1, LYS142, LYS143,
LYS2, MAE1, MAF1, MAK32, MAL2, MBP1, MDH1-3, MDJ2, MDL1, MDS3, MED10, MED16, MED17, MED4, MED5, MED9, MEP1, MET6, MHP1, MIG1, MIS11, MKK2, MLS1, MNL1, MNN13,
MNN15, MNN22, MNN45, MNR2, MOH1, MPS1, MRF1, MRP8, MSK1, MSN4, MSN5, MUC1, MUM2, MUQ1, MYO5, NAG1, NAT2, NAT4, NBP35, NCE4, NCP1, NDE1, NDH51, NHX1, NIK1,
NOT3, NPR1, NPR2, NPT1, NRG2, NUO1, OBPA, OCA6, OFD1, OFR1, OLE1, OPI1, OPT2, OPT3, ORF298, OSM1, OSM2, OXR1, OYE22, OYE32, PAD1, PAN1, PAP1, PCK1, PCL2,
PCL5, PCL7, PCT1, PDC11, PDE1, PDE2, PDI1, PDR6, PDX3, PEP7, PEP8, PEX12, PEX13, PEX2, PEX5, PEX6, PEX7, PFK1, PFK2, PFK26, PGA10, PGA15, PGA16, PGA18, PGA4,
PGA43, PGA53, PGA61, PGA63, PGA7, PGK1, PGM2, PHB1, PHHB, PHM5, PHO113, PHO15, PHO81, PHO84, PHO85, PIKA, PIL1, PIN3, PKH2, PKH3, PLB2, PLC1, PLD1, PMA1, PMT2,
PNC1, PNP1, POB3, POL3, POL30, POS5, POX1, PPH21, PR26, PRB1, PRD1, PRE5, PRK1, PRM1, PRO1, PRO3, PRP13, PRP22, PRX1, PRY1, PSA2, PSD2, PST1, PST2, PTC1,
PTC4, PTC5, PTC6, PTC8, PTK2, PTP2, PUP1, PUP2, PXA1, PXP2, QDR1, RAD16, RAD3, RAD32, RAD50, RAD52, RAD53, RAD57, RAM1, RAM2, RAS1, RAS2, RAV2, RBD1, RBF1,
RBK1, RBT1, RBT4, RBT5, RCA1, RCK2, RDH54, REG1, RFA1, RFC1, RGA2, RHD3, RHR2, RIB3, RIC1, RIM13, RIM20, RIM21, RIM8, RIM9, RNR21, RNR22, ROB1, ROM2, ROT2,
RPD31, RPN1, RPN10, RPN2, RPN3, RPN7, RPN8, RPO21, RPR2, RPT1, RPT2, RPT5, RPT6, RSN1, RSP5, RSR1, RTA4, RVB2, RVS161, RVS162, RVS167, SAC6, SAP1, SAS3, SBP1,
SCL1, SCS7, SCT1, SDH12, SDS22, SDS24, SEC1, SEC10, SEC12, SEC13, SEC15, SEC18, SEC2, SEC20, SEC21, SEC24, SEC4, SEC7, SEC72, SET1, SGO1, SGS1, SGT2, SHE9, SHP1,
SIN3, SIP5, SIS1, SIT4, SIW14, SIZ1, SKI2, SKI8, SKN2, SKN7, KER1, SLR1, SMF3, SMI1, SMP2, SNF4, SNF7, SOD6, SOU1, SPO11, SPO72, SPT14, SPT23, SPT5, SPT7,
SRB1, SRB8, SRO77, SRP101, SRP54, SRV2, SSD1, SSK1, SSN6, SST2, SSY5, STB3, STE2, STE24, STF2, STN1, STP1, STR2, STT3, STV1, SUB2, SUC1, SUR2, SWR1, TAF145,
TAF19, TAF4, TCO89, TEL1, TERT, TFS1, TGL99, THI13, THI20, THI6, TIM22, TKL1, TLO1, TLO10, TLO13, TLO4, TLO8, TLO9, TOM1, TOP2, TOS4, TPI1, TPK2, TPO3, TPS1,
TPS2, TPS3, TRP1, TRP99, TRS20, TSA1, TSC11, TSM1, TUB1, TUP1, TUS1, TYE7, UBA1, UBA4, UBC8, UBP6, UCF1, UFE1, UGA1, UGA2, UGA3, UGP1, UGT51C1, ULP1, ULP2,
UME6, UPC2, URA1, VAC8, VID27, VMA13, VMA2, VMA8, VPS1, VPS11, VPS13, VPS15, VPS16, VPS20, VPS21, VPS24, VPS27, VPS33, VPS34, VPS35, VPS36, VPS4, VPS41, VPS51, VPS53,
WH11, WOR3, WOR4, XKS1, XYL2, YAF9, YCF1, YCK2, YCP4, YEA4, YHB1, YHB4, YHM2, YKU80, YME1, YMX6, YPD1, YPT52, YTA6, YVC1, ZCF10, ZCF24, ZCF28, ZCF38, ZCF7,
ZNC1, ZSF1, ZWF1, C1_13530W_A, C3_07720C_A

Microarray analysis - WT vs TF Deletion (indirect evidence; PMID 18434592). Strain JMR109. Condition: Overnight cultures were diluted to an OD₆₀₀ of 0.200 in 100 ml fresh YPD + uridine, grown at 30 °C to an OD₆₀₀ of 1.0, split into two 50-ml cultures, treated with either 125 ng caspofungin or dH₂O, and incubated for 30 min. Transcription factor gene deletion. Genes positively regulated (1529):
AAP1, AAT21, AAT22, ABP140, ABP2, ABZ1, ACP1, ADE1, ADE4, ADO1, ADP1, AGA1, AGM1, AGP3, AHR1, ALA1, ALG11, ALG5, ALG8, ALP1, ALR1, ALS6, AMN1, ANP1, APN2,
ARC18, ARC19, ARG11, ARG2, ARG5,6, ARG8, ARO2, ARO3, ARO7, ARP1, ARP9, ARV1, ASG7, ASM3, ATO1, ATO2, ATO7, ATP19, ATP20, AVT4, AVT7, AYR1, BAS1, BET4, BGL2,
BIO2, BMS1, BMT1, BMT3, BRE1, BRN1, BUD16, BUD21, BUD22, BUD23, BUD31, BUD5, BUR2, C1_00160C_A, NAA25, C1_00460W_A, C1_00540C_A, C1_00660C_A, C1_00810W_A, TRI1, TSC13, C1_01090C_A, C1_01130W_A, C1_01150C_A, C1_01160C_A,
C1_01180C_A, C1_01530C_A, C1_01610C_A, C1_01620C_A, C1_01630W_A, C1_01680C_A, C1_01860W_A, C1_01910W_A, C1_02000W_A, C1_02030C_A, C1_02240W_A, C1_02290C_A, C1_02300W_A, C1_02410C_A, C1_02430C_A, C1_02450C_A, C1_02510W_A, C1_02830W_A, C1_02850W_A, C1_03040W_A, C1_03240W_A, C1_03410W_A, C1_03460C_A, C1_03600W_A, C1_03720C_A,
C1_03830C_A, C1_04040C_A, C1_04090C_A, C1_04110W_A, C1_04120C_A, C1_04370C_A, C1_04560W_A, C1_04620W_A, C1_04710C_A, C1_04840C_A, C1_04970W_A, C1_05100W_A, C1_05210C_A, C1_05270C_A, C1_05330C_A, C1_05380C_A, C1_05660C_A, C1_05720W_A, C1_05890W_A, C1_06000W_A, QCR10, C1_06070W_A, C1_06200W_A, C1_06250W_A, C1_06430C_A,
C1_06440C_A, C1_06470W_A, C1_06480C_A, C1_06500W_A, C1_06510C_A, C1_06620C_A, C1_06760C_A, C1_06770W_A, C1_06800W_A, C1_06820W_A, C1_07130C_A, C1_07280C_A, C1_07400C_A, C1_07510W_A, C1_07610C_A, C1_07690C_A, C1_07820W_A, C1_07950C_A, C1_07960W_A, C1_08110W_A, C1_08630W_A, C1_08840W_A, C1_08900W_A, C1_08920W_A, C1_09040C_A,
C1_09320C_A, C1_09330W_A, C1_09350W_A, C1_09390W_A, C1_09430W_A, C1_09540W_A, C1_09550W_A, C1_09570W_A, C1_09750W_A, C1_09790C_A, C1_09840C_A, C1_09910C_A, C1_09940W_A, C1_10200C_A, C1_10320W_A, C1_10340W_A, C1_10410W_A, C1_10440W_A, C1_10470W_A, C1_10500W_A, C1_10880W_A, C1_10910C_A, C1_10950C_A, C1_10960W_A, C1_10970W_A,
